TIGIT (Homo sapiens): relations recorded in Comparative Toxicogenomics Database

TIGIT is affected by S-(1,2-dichlorovinyl)-L-cysteine [PMID 35811015]; aflatoxin B1 [PMID 27153756]; atrazine [PMID 22378314]; benzo[a]pyrene [PMID 27901495, 30453624]; bisphenol A [PMID 31601247, 37244401]; fulvestrant [PMID 31601247]; lipopolysaccharide [PMID 35811015]; methcathinone [PMID 22303338]; nickel atom [PMID 24768652, 25583101]; perfluorooctanoic acid [PMID 36326898].